A compound

## Properties
Formula: C4H8O6S
Exact mass: 184.0042
Mol weight: 184.17

## Reactions
6-Deoxy-6-sulfo-D-fructose + D-Glyceraldehyde 3-phosphate <=> D-Xylulose 5-phosphate + this compound (R13000, EC 2.2.1.15)
this compound <=> 4-Deoxy-4-sulfo-D-erythrulose (R13008, EC 5.3.1.37)

## Pathways
Sulfoquinovose metabolism (map00566)
Metabolic pathways (map01100)

## Modules
Sulfoquinovose degradation, beta-sulfoquinovose => isethionate (M01052)

Name of this compound: 4-Deoxy-4-sulfo-D-erythrose
KEGG compound C22510

## Cross-references
PubChem: 497619869
